# Cdhr5
Organism: Mus musculus
Protein name: Cadherin-related family member 5

Receptors in cell-cell communication lists:
1. Cdhr2 (Cadherin-related family member 2): listed by NicheNet v1; predicted